superpathway of plastoquinol biosynthesis

Organism: Arabidopsis thaliana
Source: AraCyc PMN 17

Identifier: PWY-5864
Pathway class: Plastoquinol Biosynthesis
Sub-pathways: 3-(4-hydroxyphenyl)pyruvate biosynthesis; all-trans-nonaprenyl pyrophosphate biosynthesis I; plastoquinol-9 biosynthesis I
Linked pathways: chorismate -> chorismate biosynthesis I; (2E,6E)-farnesyl pyrophosphate -> trans, trans-farnesyl pyrophosphate biosynthesis; geranyl pyrophosphate -> geranyl pyrophosphate biosynthesis; L-tyrosine -> L-tyrosine Biosynthesis

Reaction steps:
[3-(4-hydroxyphenyl)pyruvate biosynthesis]
1. L-tyrosine + 2-oxoglutarate <=> 3-(4-hydroxyphenyl)pyruvate + L-glutamate (EC 2.6.1.1, 2.6.1.57, 2.6.1.5, 2.6.1.27; TYROSINE-AMINOTRANSFERASE-RXN)
   enzyme: aspartate transaminase, encoded by AT1G80360, AT5G36160, AT4G28420
   enzyme: L-tyrosine:2-oxoglutarate aminotransferase, encoded by TAA1 (AT1G70560); evidence: PMID 18394996, 18394997. Note: The TAA1 protein is involved in the formation of indole-3-pyruvate, a precursor to indole-3-acetate (IAA), a biologically important auxin that acts as a phytohormone in many plant species [PMID 18394996, 18394997, 15749753]. In vitro assays reveal that this pyridoxal 5'-phosphate (PLP)-dependent aminotransferase can act on a number of different L-amino acids, including L-phenylalaine, L-tyrosine, L-leucine, L-alanine, L-methionine, and L-glutamine using either pyruvate or 2-oxoglutarate as a cosubstrate [PMID 18394996]. However, enzymatic assays, in silico docking experiments, and mutant phenotypic analyses all suggest that L-tryptophan is the in vivo substrate for this enzyme [PMID 18394996, 18394997]. TAA1 has a Km of 0.29 mM and a Vmax of 12.9 μM/min when tested with L-tryptophan and pyruvate [PMID 18394996]. It is unclear whether pyruvate or 2-oxoglutarate is the more biologically relevant cosubstrate for this enzyme. The gene encoding this protein was identified in screens for shade avoidance mutants [PMID 18394996] and mutants with a weak ethylene insensitivity [PMID 18394997] suggesting that the auxin synthesized through a TAA1-mediated pathway is particularly important for the responses to specific environmental and hormonal stimuli. In addition, normal developmental processes, such as embryogenesis, that require proper auxin levels, are disrupted when TAA1 and one or more of its closely related family members (i.e. TAR1 and TAR2) are knocked-out in Arabidopsis plants [PMID 18394997]. This enzyme activity appears to be widely distributed in the plant kingdom, based on the ability of enzymatic extracts from 30 different species distributed among 16 families, to catalyze the formation of IPA in a transaminase reaction. Three species of algae also have this activity.
   enzyme: aromatic-amino-acid transaminase, encoded by ACS12 (AT5G51690); evidence: PMID 12968022. Note: When recombinantly expressed in E. coli, this enzyme was shown not to have ACS activity [PMID 12968022].
   enzyme: tyrosine transaminase, encoded by AT5G53970
[all-trans-nonaprenyl pyrophosphate biosynthesis I]
2. geranyl pyrophosphate + 7 isopentenyl pyrophosphate => all-trans-nonaprenyl pyrophosphate + 7 pyrophosphate (EC 2.5.1.84; TRANS-OCTAPRENYLTRANSTRANSFERASE-RXN)
   enzyme: solanesyl diphosphate synthase, encoded by SPS1 (AT1G78510); located in endoplasmic reticulum; evidence: PMID 12437513, 15653808, 15784989. Note: The Arabidopsis thaliana SPS1 gene was shown to encode a protein with polyprenyl diphosphate synthase activity [PMID 12437513, 15653808]. This was assessed both by phenotypical complementation of the Schizosaccharomyces pombe mutant strain Δdps1 and Δdls1 [PMID 15653808] (note that the recombinant protein was a 45-aminoacid mitochondrial targeting signal from Ppt1, which is known to be located in the mitochondria) and the purification and assay of a recombinant form of the protein [PMID 12437513]. In the latter experiment, it was shown that the enzyme can use FPP or GGPP as substrate and catalyzes the formation of a variety of polyprenyl diphosphate products ranging from C25 (geranylgeranyl pyrophosphate) to C45 (all-trans-nonaprenyl diphosphate) (SPP) but the majority is released as SPP especially when GGPP is used as the substrate [PMID 12437513]. Further enzyme characterization demonstrated that GGPP is preferred as a substrate over FPP [PMID 12437513]. Arabidopsis thaliana possesses two isozymes that catalyze the same reaction. SPS2 supplies the precursor of the plastoquinone side-chain, while SPS1 contributes to the biosynthesis of the ubiquinone side-chain [PMID 15784989].
   enzyme: all-trans-nonaprenyl-diphosphate synthase [geranyl-diphosphate specific], encoded by AT1G36623
   enzyme: solanesyl pyrophosphate synthase, encoded by SPS2 (AT1G17050); located in chloroplast; evidence: PMID 15653808, 12437513, 15784989. Note: The Arabidopsis thaliana SPS2 gene was shown to encode a protein with polyprenyl diphosphate synthase activity [PMID 15653808]. This was assessed by phenotypical complementation of the Schizosaccharomyces pombe mutant strains Δdps1 and Δdls1 [PMID 15653808] (note that the recombinant protein was a 45-aminoacid mitochondrial targeting signal from Ppt1, which is known to be located in the mitochondria) and the purification and assay of a recombinant form of the protein [PMID 12437513]. Arabidopsis thaliana possesses two isozymes that catalyze the same reaction. SPS2 supplies the precursor of the plastoquinone side-chain, while SPS1 contributes to the biosynthesis of the ubiquinone side-chain [PMID 15784989]. Characterization of the enzyme in vitro shows that SPS2 can use FPP or GGPP as substrates and catalyzes the formation of a variety of polyprenyl diphosphate products ranging from C25 (geranylgeranyl pyrophosphate) to C45 (all-trans-nonaprenyl diphosphate) (SPP) but the majority is released as SPP [PMID 15784989], especially when GGPP is used as the substrate. GGPP is the preferred substrate over FPP for SPS2 [PMID 15784989] and SPS1[PMID 12437513]
[plastoquinol-9 biosynthesis I]
3. 3-(4-hydroxyphenyl)pyruvate + dioxygen => CO2 + homogentisate (EC 1.13.11.27; 4-HYDROXYPHENYLPYRUVATE-DIOXYGENASE-RXN)
   enzyme: 4-hydroxyphenylpyruvate dioxygenase, encoded by PDS1 (AT1G06570.1)
4. all-trans-nonaprenyl pyrophosphate + homogentisate + H+ => 2-methyl-6-all-trans-nonaprenyl-1,4-benzoquinol + CO2 + pyrophosphate (EC 2.5.1.117; RXN-2761)
   enzyme: homogentisate solanesyltransferase, encoded by PDS2 (AT3G11945); located in chloroplast envelope; evidence: PMID 16989822, 20400515. Note: This enzyme functions as a homogentisate prenyltransferase when expressed heterologously in membrane fractions of E.coli with an enzymatic activity of 5 pmol min^-1 mg^-1 protein [PMID 16989822]. This enzyme works best with homogentisate as a prenyl acceptor. Under initial experimental conditions, the protein seemed to have the highest activity with farnesyl diphosphate and geranylgeranyl diphosphate. However, the addition of of 0.12 mM n-dodecyl b-D-maltoside significantly increased the activity of the enzyme toward solanesyl diphosphate (SDP), most likely because this detergent solubilized the long chain SDP compound [PMID 16989822]. Based on studies of HST from Chlamydomonas reinhardtii, spinach, and Arabidopsis, a model for the mechanism of this enzyme has been proposed. It is hypothesized the HST binds to prenyl diphosphate in distinct manners to form at least two alternative complexes that go on to react differently with homogentisate and prenylate it prior to or after it becomes decarboxylated. It is also supposed that the larger SDPsubstrate binds tightly and preferentially in the mode that favors prenylation with decarboxylation. [PMID 20400515]. Overexpression of this HST enzyme in Arabidopsis plants causes increased accumuation of plastoquinone-9 and, surprisingly, tocochromanols (primarily α-tocopherol). While the former is likely due to the activity of HST with SDP, directly upstream of plastoquinone-9 biosynthesis, the effect of HST on tocopherol accumulation is hypothesized to be indirect [PMID 16989822].
   enzyme: homogentisate solanesyltransferase, encoded by AT3G11950
5. S-adenosyl-L-methionine + 2-methyl-6-all-trans-nonaprenyl-1,4-benzoquinol => plastoquinol-9 + S-adenosyl-L-homocysteine + H+ (EC 2.1.1.295; RXN-2762)
   enzyme: 2-methyl-6-solanyl-1,4-benzoquinone methyltransferase, encoded by VTE3 (AT3G63410); located in chloroplast; evidence: PMID 14508009. Note: The vte3 mutant plants have a significant decrease in alpha and gamma-tocopherol content, and an increase of beta and delta-tocopherol content. It provided genetic evidence that the vte3 locus is responsible for the MPBQ methyltransferase activity and is involved in tocopherol biosynthesis. In addition, plastoquinone level is also significantly decreased in the vte3 mutants which indicates that vte3 is also involved in plastoquinone biosynthesis. Vte3 was expressed in E.coli and in-vitro assay demonstrated that it encodes the MPBQ/MSBQ methyltransferase and the enzyme uses both MPBQ and MSBQ as substrates.

Genes (13): AT1G80360, AT5G36160, TAA1, ACS12, AT4G28420, TAT7, SPS1, AT1G36623, SPS2, PDS1, HST, AT3G11950, APG1
